MNXR204859: reaction in the MetaNetX namespace

Reaction: (3R,5S)-fluvastatin (MNXM1368308) = trans-lactone-fluvastatin (MNXM1583106) + H2O (WATER)
Not balanced or not checked.

The same reaction in each source database:
- VMH FVShc: Water + trans-lactone-fluvastatin => fluvastatin
